MNXR162068: Phospholipid: diacylglycerol acyltransferase (16:0/16:0/18:2(9Z,12Z))

Reaction: Phosphatidylethanolamine(16:0/18:2(9Z,12Z)) (MNXM1093849) + 1,2-dihexadecanoyl-sn-glycerol (MNXM3132) = Triacylglycerol (16:0/16:0/18:2(9Z,12Z)) (MNXM1094174) + 1-hexadecanoyl-sn-glycero-3-phosphoethanolamine (MNXM32511)
Not balanced or not checked.
Compounds:
- Phosphatidylethanolamine(16:0/18:2(9Z,12Z)) (MNXM1093849; biggM:pe160182n6)
- 1,2-dihexadecanoyl-sn-glycerol (MNXM3132; chebi:82929), C35H68O5, charge 0, SMILES CCCCCCCCCCCCCCCC(=O)OC[C@H](CO)OC(=O)CCCCCCCCCCCCCCC
- Triacylglycerol (16:0/16:0/18:2(9Z,12Z)) (MNXM1094174; biggM:tag160160182n6)
- 1-hexadecanoyl-sn-glycero-3-phosphoethanolamine (MNXM32511; chebi:73004), C21H44NO7P, charge 0, SMILES CCCCCCCCCCCCCCCC(=O)OC[C@@H](O)COP(=O)([O-])OCC[NH3+]

The same reaction in each source database:
- BiGG PLDAGAT_PALM_PALM_LNA_PE_10_c (Phospholipid: diacylglycerol acyltransferase (16:0/16:0/18:2(9Z,12Z))): 1-Acyl-sn-glycero-3-phosphoethanolamine (n-C16:0) + Triacylglycerol (16:0/16:0/18:2(9Z,12Z)) = 1,2-Diacyl-sn-glycerol (dihexadecanoyl, n-C16:0) + Phosphatidylethanolamine(16:0/18:2(9Z,12Z))
